ZNF232: innate immunity interactions
Curated in InnateDB. Organism: Homo sapiens.

ZNF397 interacts with ZNF232 (physical association). anti tag coimmunoprecipitation, epithelial cell, embryonic kidney cell line, PMID 26186194
ZNF434 interacts with ZNF232 (physical association). anti tag coimmunoprecipitation, epithelial cell, embryonic kidney cell line, PMID 26186194
ZSCAN20 interacts with ZNF232 (physical association). anti tag coimmunoprecipitation, epithelial cell, embryonic kidney cell line, PMID 26186194